A KEGG ortholog group

The ortholog described above: somaliensene A/B synthase
KEGG ortholog K27204
Symbol: stsC
EC: 4.2.3.216, 4.2.3.217
